1,7-Dimethylxanthine <=> 1,7-Dimethyluric acid
KEGG reaction R07945

[Equation]
1,7-Dimethylxanthine <=> 1,7-Dimethyluric acid

[Compounds]
- 1,7-Dimethylxanthine (C13747, C7H8N4O2)
- 1,7-Dimethyluric acid (C16356, C7H8N4O3)

[Substrate-product pairs]
- 1,7-Dimethylxanthine / 1,7-Dimethyluric acid (RC02017)

[Pathways]
- Caffeine metabolism (map00232)
- Metabolic pathways (map01100)

[Enzymes]
- unspecific monooxygenase (EC 1.14.14.1)
- (EC 1.14.14.-)

[Orthologs]
- cytochrome P450 family 1 subfamily A2 (CYP1A2, K07409): human CYP1A2
- cytochrome P450 family 2 subfamily A6 (CYP2A6, K17683): human CYP2A6, CYP2A7

[Comment]
- CYP2A6, CYP1A2
